VMP1: innate immunity interactions
Curated in InnateDB. Organism: Homo sapiens.

BECN1 interacts with VMP1 (physical association). coimmunoprecipitation, epithelial cell, cervical cancer cell line, PMID 19056683
TJP1 interacts with VMP1 (physical association). coimmunoprecipitation, epithelial cell, embryonic kidney cell line, PMID 17724469; affinity chromatography technology, PMID 17724469